MNXR138769: RE2867

Reaction: L-dehydroascorbic acid (MNXM1108062) + 7-hydroxy-D4-neuroprostane (MNXM735291) + H2O (WATER) = 7-hydroperoxy-H4-neuroprostane (MNXM163697) + 2 H(+) (MNXM1) + L-ascorbate (MNXM727871)
Mass and charge balanced.
Compounds:
- L-dehydroascorbic acid (MNXM1108062; chebi:27956), C6H6O6, charge 0, SMILES O=C1O[C@H]([C@@H](O)CO)C(=O)C1=O
- 7-hydroxy-D4-neuroprostane (MNXM735291; chebi:174985), C22H32O5, charge 0, SMILES CC/C=C\C/C=C\CC1C(=O)CC(O)C1/C=C/C(O)C/C=C\CCC(=O)O
- H2O (WATER; mnx:WATER), H2O, charge 0, SMILES [H]O[H]
- 7-hydroperoxy-H4-neuroprostane (MNXM163697; biggM:CE6445), C22H31O6, charge -1, SMILES CC/C=C\CC=CC[C@H]1C2CC(OO2)[C@H]1C=C[C@H](C/C=C\CCC(=O)[O-])OO
- H(+) (MNXM1; mnx:PROTON), H, charge 1, SMILES [H+]
- L-ascorbate (MNXM727871; chebi:38290), C6H7O6, charge -1, SMILES O=C1O[C@H]([C@@H](O)CO)C([O-])=C1O

The same reaction in each source database:
- BiGG RE2867C (RE2867): H2O H2O + Dehydroascorbate + 7-hydroxy-D4-neuroprostane = L-Ascorbate + 7-hydroperoxy-H4-neuroprostane
